Altered gene expression specific to CAR activation, Hepatocytes leads to Increase, cell proliferation (hepatocytes)
Key event relationship 1269, AOP-Wiki
Upstream event: Altered gene expression specific to CAR activation, Hepatocytes
Downstream event: Increase, cell proliferation (hepatocytes)

Taxa (evidence): rat (high), mouse (high)
Life stages: All life stages (moderate)
Sex: Mixed (high)

Part of:
- Constitutive androstane receptor activation leading to hepatocellular adenomas and carcinomas in the mouse and the rat (AOP 107)

Description:
The altered expression of mouse and rat genes that are related to increased cell proliferation will, by definition, produce measurable changes in cell proliferation in hepatocytes (Elcombe et al., 2014; Yang and Wang, 2014). Hepatocytes have the ability to regenerate when properly stimulated, such as following partial hepatectomy. The CAR-responsive genes such as Gadd45b, Ki67 and the Cdc20 are necessary gene targets that are part of this synchronized response that results in progress out of the quiescent cell cycle stage (G0), resulting in DNA replication during S-phase (a measurable marker of cell proliferation), and eventual cell division.

Biological plausibility:
The CAR-mediated changes in expression of pro-proliferative genes such as Gadd45b, Ki67 and Cdc20 and the genomic pathways such as cell proliferation or cell cycle progression have been demonstrated to occur with multiple CAR activators (Currie et al., 2014; Deguchi et al., 2009; Geter et al., 2014; Oshida et al., 2015a; Ross et al., 2010; Tojima et al., 2012), and markers of cell proliferation such as BrdU labeling index or Ki67 labeling index have also been demonstrated to occur in mice and rats exposed to these same CAR activators. It is highly plausible that gene expression changes lead to increased cell proliferation signals in hepatocytes, as genes in the Gadd45 family are known to interact with cyclins, cyclin-dependent kinase inhibitors and p53 to alter progression through the cell cycle (Liebermann and Hoffman, 2008). Other CAR-mediated changes in gene expression such as those related to metabolism enzymes (e.g. CYP2B isoforms) lead to associative events in the liver such as increased CYP2B activity and/or protein, hepatocellular hypertrophy and increase liver weight.

Empirical evidence:
Strong support for this linkage comes from in vivo and in vitro studies with model CAR activators, and via the absence of the same effects including specific gene expression changes and cell proliferation changes (by BrdU, PCNA or Ki67 labeling index) in CAR knockout mice lacking the CAR receptor. In a study with 850 ppm dietary phenobarbital in C3H wild-type and CAR knockout mice, increases in Cyp2b10 and Gadd45b gene expression were associated with increases in cell proliferation by Ki67 labeling index after 3 days or 7 days of treatment in wild-type mice; the increases in gene expression were abolished or substantially reduced in CAR knockout mice, and no effects on Ki67 labeling index were observed (Peffer et al., 2007). In Fischer 344 rats, Ozawa (Ozawa et al., 2011) showed that phenobarbital at 500 ppm in the diet produced a sustained increase in Gadd45b expression and a decrease in Gadd45g expression; these directions of change have been previously associated with enhanced cell proliferation. Also, doses of 500 – 1000 ppm phenobarbital have previously been shown to produce a cell proliferation response in rat liver (Deguchi et al., 2009; Kolaja et al., 1996a).

Uncertainties and inconsistencies:
One minor uncertainty in this relationship is related to the different time courses of the two linked key events. With most CAR activators, the increase in cell proliferation (e.g. by BrdU, Ki67 or PCNA labeling index) is an early event (days) that is transient when one measures the response across the whole liver. For example, phenobarbital produced an increased BrdU labeling index in B6C3F1 mice that was maximal at 7 days and gradually dissipated at days 14, 21 and 28; no difference was observed vs. control at day 90 (Kolaja et al., 1996a) Phenobarbital in F344 rats produced an increase in labelling index at day 7 that was only marginally affected at day 14 and returned to control levels from day 21 onward (Kolaja et al., 1996a). Currie (Currie et al., 2014) compared cell proliferation by BrdU and cell proliferation gene pathways by IPA. Phenobarbital and the direct CAR activator propiconazole given to male CD-1 mice produced significant changes in the cell cycle/cell proliferation IPA pathways at both 4 and 30 days of treatment, whereas BrdU labeling index was maximal at 1 or 2 days of treatment, with no difference from controls at 14 days and beyond. The work of Kolaja (1996a; 1996b) has demonstrated that the cell proliferation in the liver does persist for longer time intervals in mice, if one examines the response within altered foci in an initiation-promotion model, with 500 ppm dietary phenobarbital as the promoter. Therefore, a genomic response to CAR activators in rodent liver (as a whole) can be measured and shown to produce a sustained response of enhanced signaling for increased cell proliferation, but the downstream key event of increased cell proliferation (as measured via BrdU or Ki67 labeling) is often insufficiently sensitive to detect a sustained difference vs. controls in the whole liver. The time course of these related key events can be very dependent on the zones of the liver examined (periportal, midzonal, centrilobular; Kolaja et al., 1996a), and on the specific CAR activator and the species/strain of rodent that is tested (Elcombe et al., 2014; Huang et al., 2005; Kolaja et al., 1996a).

Quantitative understanding:
The Moderate quantitative understanding supporting the linkage between CAR-responsive gene expression changes and measurable changes in cell proliferation (increased BrdU labeling or Ki67 labelling index) has been established in a limited number of studies with ample dose-response data (Deguchi et al., 2009; Geter et al., 2014; Jones et al., 2009). Typically, these dose-response studies show that effects on gene expression (e.g. increased Cyp2b10 mRNA) and associated events related to liver metabolism (e.g. increased PROD activity) can occur at lower, non-tumorigenic dose levels, and changes in markers of cell proliferation including cell cycle pathway changes and BrdU or Ki67 labelling index are seen at somewhat higher dose levels. For example the study of Geter et al. (2014) with phenobarbital showed that in male CD-1 mice, the most sensitive parameters measured was PROD activity (BMD = 0.2 – 2.4 mg/kg/day), cell proliferation by BrdU labeling index occurred at higher dose levels (BMD = 13 – 14 mg/kg/day) and in general for this particular study, significant changes in gene expression pathways were only seen at dose levels slightly higher than these apical markers.

Taxonomic applicability:
The pathway leading from CAR-mediated gene expression changes to an increase in cell proliferation (BrdU, PCNA or Ki67 labeling index) has strong evidence indicating it is selectively observed in mice and rats, but not in other mammalian species (Deguchi et al., 2009; Foster, 2000; LeBaron et al., 2013; Parzefall et al., 1991; Plant et al., 1998). Recently a chimeric mouse model that had >90% replacement of mouse hepatocytes with human hepatocytes was used to examine the comparative in vivo effects of 3-5 dietary concentrations of phenobarbital in CD-1 mouse hepatocytes vs. the chimeric human hepatocytes (Yamada et al., 2014). In the liver cells of CD-1 mice after 1 week of treatment, increased mRNA levels of Cyp2b10, Cyp3a11, Ki67 and Gadd45b were observed, along with increased BrdU labeling index. In the human liver cells of chimeric mice, increased mRNA levels of CYP2B and CYP3A were observed, but there were no differences from control for Ki67 and GADD45B mRNA levels nor any increases in BrdU labeling index (Yamada et al., 2014). In summary, a large amount of experimental data including both in vitro and in vivo studies has demonstrated that the downstream key event of increased cell proliferation following treatment with CAR activators occurs selectively in mice and rats, and is correlated with CAR-mediated gene expression changes that reflect pathways of cell cycle control and cell proliferation.

References:
Chen, T., Tompkins, L. M., Li, L., Li, H., Kim, G., Zheng, Y. and Wang, H. (2010), A single amino acid controls the functional switch of human constitutive androstane receptor (CAR) 1 to the xenobiotic-sensitive splicing variant CAR3. J Pharmacol Exp Ther 332, 106-15, 10.1124/jpet.109.159210.
Currie, R. A., Peffer, R. C., Goetz, A. K., Omiecinski, C. J. and Goodman, J. I. (2014), Phenobarbital and propiconazole toxicogenomic profiles in mice show major similarities consistent with the key role that constitutive androstane receptor (CAR) activation plays in their mode of action. Toxicology 321, 80-8, 10.1016/j.tox.2014.03.003.
Deguchi, Y., Yamada, T., Hirose, Y., Nagahori, H., Kushida, M., Sumida, K., Sukata, T., Tomigahara, Y., Nishioka, K., Uwagawa, S., Kawamura, S. and Okuno, Y. (2009), Mode of action analysis for the synthetic pyrethroid metofluthrin-induced rat liver tumors: evidence for hepatic CYP2B induction and hepatocyte proliferation. Toxicol Sci 108, 69-80, 10.1093/toxsci/kfp006.